Cdc6 (MGI:MGI:1345150)
GO-CAM causal activity model. Organism: Mus musculus.

Annotated activities:
- Cdc6 has chromatin binding [direct assay: PMID 14667810]
Other statements:
- Cdc6 (located in cytoplasm) [direct assay: PMID 14667810]
- Cdc6 (located in spindle) [direct assay: PMID 14667810]